Protein: BCL2L11 (BCL2 like 11)
Species: Homo sapiens
Database: PhosphoSitePlus regulatory sites
Protein type: Apoptosis
UniProt: O43521

Modified sites with a known effect (10):
- K3 ubiquitylation: _____MAkQPSDVSS | function: protein degradation | process: apoptosis, inhibited | PMID 14657036
- T56 phosphorylation: SCDKSTQtPSPPCQA | function: activity, induced; molecular association, regulation | process: apoptosis, induced | protein binding: LC8 (disrupted) | PMID 12591950
- S59 phosphorylation: GDSCPHGsPQGPLAP | function: molecular association, regulation | process: apoptosis, inhibited | protein binding: beclin 1 (induced); LC8 (induced) | note: anoikis evasion | PMID 25526094
- S69 phosphorylation: GPLAPPAsPGPFATR | function: protein degradation; molecular association, regulation | process: apoptosis, altered; apoptosis, inhibited; cell adhesion, altered; transcription, altered | protein binding: Bcl-xL (disrupted); MCL1 (disrupted) | note: tyrosine kinase inhibitor resistance | PMID 14555991; 15486195; 17525735; 18246127; 25915848
- S87 phosphorylation: FIFMRRSsLLSRSSS | process: apoptosis, altered; signaling pathway regulation | note: upregulation of Hedgehog signaling in CLL cells | PMID 16282323; 30923040
- S93 phosphorylation: SSLLSRSsSGYFSFD | function: protein degradation; molecular association, regulation; ubiquitination | protein binding: BTRC (induced) | PMID 23912711
- S94 phosphorylation: SLLSRSSsGYFSFDT | function: protein degradation; molecular association, regulation; ubiquitination | protein binding: BTRC (induced) | PMID 23912711
- S98 phosphorylation: RSSSGYFsFDTDRSP | function: protein degradation; molecular association, regulation; ubiquitination | protein binding: BTRC (induced) | PMID 23912711
- K112 ubiquitylation: PAPMSCDkSTQTPSP | function: protein degradation | process: apoptosis, inhibited | PMID 14657036
- T116 phosphorylation: SCDKSTQtPSPPCQA | function: molecular association, regulation | process: autophagy, induced; apoptosis, inhibited | protein binding: LC8 (disrupted); beclin 1 (disrupted); MCL1 (induced); Bcl-2 (induced) | PMID 22742832; 34193942
